Organism: Bacillus subtilis 168
Source: SubtiWiki

Activated targets (6):
Operon ribD-ribE-ribA-ribH-ribT
  - ribD (BSU_23280), 5-amino-6-(5-phosphoribosylamino)uracil reductase: antitermination
  - ribE (BSU_23270), riboflavin synthase (alpha subunit): antitermination
  - ribA (BSU_23260), GTP cyclohydrolase II/ 3,4-dihydroxy-2-butanone 4-phosphate synthase: antitermination
  - ribH (BSU_23250), riboflavin synthase (beta subunit): antitermination
  - ribT (BSU_23240), RibH acetyltransferase: antitermination
- ribU (BSU_23050), S protein of riboflavin ECF transporter: antitermination

Regulon: ribR regulon
riboflavin kinase with preference for dihydroriboflavin
Regulator gene: FMN-riboswitch-binding activator of rib genes
Function: utilization of S-methyl-cysteine, regulation of rib operon expression
Locus: BSU_29300
